Candidate Homo sapiens genes, from OCR of the figure and alias matching: MAPK12, MAPK9, MAPK14, MAPK13, MAPK3, MAPK1, MAPK8, MAPK10, MAPK11

Caption: Regulation of fungal secondary metabolism by transcriptional regulatory elements. SM gene clusters are often silent in laboratory conditions. Activation of SM clusters is complex and involves several layers of transcriptional regulators from pathway specific regulators to more global regulators such as bZip proteins, StuA and Velvet (LaeA, VeA and VelB) and Hap-like complexes. This activation is associated with conversion of heterochromatin marks (silent cluster) to euchromatin marks (active cluster). In addition, environmental stimuli are translated by signal transduction cascades, including MAPK and PkaA, to activate SM synthesis.
Paper: Transcriptional Regulatory Elements in Fungal Secondary Metabolism. Wenbing Yin, et al. J Microbiol. ;49(3):329-339. PMC3714018, F1
Pathway figure: Regulation of fungal secondary metabolism by transcriptional regulatory elements
